Ortholog: glutathione transport system substrate-binding protein
KEGG ortholog K13889
Symbol: gsiB

Pathways
ABC transporters (map02010)

Functional classification
KEGG Orthology (KO) > Brite Hierarchies > Protein families: signaling and cellular processes > Transporters
Transporters > ABC transporters, prokaryotic type > Peptide and nickel transporters > Glutathione transporter

Genes in model organisms
Escherichia coli K-12 MG1655: gsiB
Mycobacterium tuberculosis H37Rv: oppA

Cross-references
COG: COG0747
TC: 3.A.1.5.11 3.A.1.5.26

References
Suzuki H et al. The yliA, -B, -C, and -D genes of Escherichia coli K-12 encode a novel glutathione importer with an ATP-binding cassette. J Bacteriol 187:5861-7 (2005) doi:10.1128/JB.187.17.5861-5867.2005
Dasgupta A et al. An oligopeptide transporter of Mycobacterium tuberculosis regulates cytokine release and apoptosis of infected macrophages. PLoS One 5:e12225 (2010) doi:10.1371/journal.pone.0012225
